Pathway: cytochrome c assembly
Organism: Geobacillus thermodenitrificans (strain NG80-2)

Class: Protein modification

Member: Thiol-disulfide oxidoreductase ResA, gene resA (GTNG_2210), UniProt A4IQF5
  Location: Cell membrane; Single-pass type II membrane protein
  Function: Thiol-disulfide oxidoreductase which is required in disulfide reduction during c-type cytochrome synthesis. May accept reducing equivalents from CcdA, leading to breakage of disulfide bonds in apocytochrome c; following this reduction heme can be covalently attached.
  Evidence for the pathway: by sequence model
